# cytochrome P450 RebP
KEGG ortholog K19887
Symbol: rebP
EC: 1.13.12.17

## Reactions catalysed
  3,4-Bis(7-chloroindol-3-yl)pyrrole-2,5-dicarboxylate + 4 Oxygen + 4 NADH + 4 H+ <=> Dichloroarcyriaflavin A + 2 CO2 + 6 H2O + 4 NAD+ (R09567)

## Pathways
  Staurosporine biosynthesis (map00404)
  Metabolic pathways (map01100)
  Biosynthesis of secondary metabolites (map01110)

## Modules
  Rebeccamycin biosynthesis, tryptophan => rebeccamycin (M00789)

## Functional classification
  Enzymes > 1. Oxidoreductases > 1.13  Acting on single donors with incorporation of molecular oxygen (oxygenases) > 1.13.12  With incorporation of one atom of oxygen (internal monooxygenases or internal mixed-function oxidases) > 1.13.12.17  dichloroarcyriaflavin A synthase

## Cross-references
  COG: COG2124

## References
  Nishizawa T et al. Molecular analysis of the rebeccamycin L-amino acid oxidase from Lechevalieria aerocolonigenes ATCC 39243. J Bacteriol 187:2084-92 (2005) doi:10.1128/JB.187.6.2084-2092.2005
  Howard-Jones AR and Walsh CT. Nonenzymatic oxidative steps accompanying action of the cytochrome P450 enzymes StaP and RebP in the biosynthesis of staurosporine and rebeccamycin. J Am Chem Soc 129:11016-7 (2007) doi:10.1021/ja0743801
